MIBiG BGC0002084: biarylitide YYH

Organism: Planomonospora sp. ID82291 (NCBI taxon 2028102)
Biosynthetic class: ribosomal, unmodified (precursor peptide bytA, core YYH; other crosslink between residues 3 and 5)
Locus: MW201788.1, positions 1-2160. Evidence linking the locus to the compound: Heterologous expression
Annotation: completeness complete, quality questionable.

Compounds
- biarylitide YYH: C26H27N5O7, 521.5200 Da; SMILES CC(=O)NC1CC2=CC(=C(O)C=C2)C2=NC=C(CC(C(=O)O)NC(=O)C(CC3=CC=C(O)C=C3)NC1=O)[NH]2; structure evidence: NMR; Mass spectrometry; database ids npatlas:NPA033235

Genes, in cluster order
- bytA (QRM13813.1): Precursor peptide-encoding gene
- bytO (QRM13814.1): cytochrome P450. predicted role: biosynthetic, additional; domains p450

References: doi:10.1016/j.chembiol.2020.11.009, PMID 33321099